Pathway figure: Illustration of the role of the ubiquitin–proteasome system in protein quality aspects of atherosclerosis
Paper: The Ubiquitin–Proteasome System and Cardiovascular Disease. Saul R. Powell, et al. Prog Mol Biol Transl Sci. ;109:295-346. PMC3743449, F9
Candidate Homo sapiens genes, from OCR of the figure and alias matching: APOA4, APOA1, APOE, APOA2, APOA5, HMBS

Caption: Illustration of the role of the ubiquitin–proteasome system in protein quality aspects of atherosclerosis. In the initial phase of cardiovascular risk factor exposure, compensatory upregulation of chaperones and the ubiquitin–proteasome system prevents the overwhelming intracellular accumulation of damaged and dysfunctional proteins. The ubiquitin–proteasome system also contributes to the classical activation pathway of nuclear factor kappa-B and thereby to inflammation and cell proliferation. With the formation and growth of a metabolically active atherosclerotic plaque, there is further production of misfolded and damaged proteins in the progression phase. Once the classical protein quality mechanisms are overwhelmed and fail, these dysfunctional proteins accumulate (and aggregate) and autophagy remains the final clearance pathway. The accumulating proteins can undergo further oxidation, ubiquitination, and cross-linking. Furthermore, beta-pleated sheets can be formed and hence amyloid fibrils. In addition to intracellular proteins, proteins in the extracellular matrix can undergo conformational changes. For instance, oxidation and phospholipid hydrolysis of low-density lipoprotein (LDL) produces oxidatively modified and electronegative particles with unfolding of the apolipoprotein components. The generation of amyloid-like structures in this process serves as a potent “key” to the uptake of these modified LDLs by macrophages via scavenger receptors. Recognition of amyloid-like fibrils by CD36 leads to the production of reactive oxygen species, chemokines, and cytokines, which contributes further to the atherosclerotic disease process, including its complication phase. Reproduced with permission from Elsevier.
